Organism: Streptococcus pneumoniae serotype 4 (strain ATCC BAA-334 / TIGR4)

Sub-pathway: 5-amino-1-(5-phospho-D-ribosyl)imidazole from N(2)-formyl-N(1)-(5-phospho-D-ribosyl)glycinamide
Step 2 of 2: Phosphoribosylformylglycinamidine cyclo-ligase, gene purM (SP_0047), UniProt Q97TA2, EC 6.3.3.1
  2-formamido-N(1)-(5-O-phospho-beta-D-ribosyl)acetamidine + ATP = 5-amino-1-(5-phospho-beta-D-ribosyl)imidazole + ADP + phosphate + H(+) [RHEA:23032]
  Location: Cytoplasm
  Evidence for the pathway: by sequence model

Sub-pathway: 5-amino-1-(5-phospho-D-ribosyl)imidazole-4-carboxamide from 5-amino-1-(5-phospho-D-ribosyl)imidazole-4-carboxylate
Step 1 of 2: Phosphoribosylaminoimidazole-succinocarboxamide synthase, gene purC (SP_0044), UniProt Q07296, EC 6.3.2.6
  5-amino-1-(5-phospho-D-ribosyl)imidazole-4-carboxylate + L-aspartate + ATP = (2S)-2-[5-amino-1-(5-phospho-beta-D-ribosyl)imidazole-4-carboxamido]succinate + ADP + phosphate + 2 H(+) [RHEA:22628]

Sub-pathway: 5-formamido-1-(5-phospho-D-ribosyl)imidazole-4-carboxamide from 5-amino-1-(5-phospho-D-ribosyl)imidazole-4-carboxamide (10-formyl THF route)
Step 1 of 1: Bifunctional purine biosynthesis protein PurH, gene purH (SP_0050), UniProt Q97T99, EC 2.1.2.3, 3.5.4.10
  (6R)-10-formyltetrahydrofolate + 5-amino-1-(5-phospho-beta-D-ribosyl)imidazole-4-carboxamide = 5-formamido-1-(5-phospho-D-ribosyl)imidazole-4-carboxamide + (6S)-5,6,7,8-tetrahydrofolate [RHEA:22192]
  IMP + H2O = 5-formamido-1-(5-phospho-D-ribosyl)imidazole-4-carboxamide [RHEA:18445]
  Evidence for the pathway: by sequence model

Sub-pathway: IMP from 5-formamido-1-(5-phospho-D-ribosyl)imidazole-4-carboxamide
Step 1 of 1: Bifunctional purine biosynthesis protein PurH, gene purH (SP_0050), UniProt Q97T99, EC 2.1.2.3, 3.5.4.10
  (6R)-10-formyltetrahydrofolate + 5-amino-1-(5-phospho-beta-D-ribosyl)imidazole-4-carboxamide = 5-formamido-1-(5-phospho-D-ribosyl)imidazole-4-carboxamide + (6S)-5,6,7,8-tetrahydrofolate [RHEA:22192]
  IMP + H2O = 5-formamido-1-(5-phospho-D-ribosyl)imidazole-4-carboxamide [RHEA:18445]
  Evidence for the pathway: by sequence model

Sub-pathway: N(1)-(5-phospho-D-ribosyl)glycinamide from 5-phospho-alpha-D-ribose 1-diphosphate
Step 2 of 2: Phosphoribosylamine--glycine ligase, gene purD (SP_0051), UniProt Q97T98, EC 6.3.4.13
  5-phospho-beta-D-ribosylamine + glycine + ATP = N(1)-(5-phospho-beta-D-ribosyl)glycinamide + ADP + phosphate + H(+) [RHEA:17453]
  Cofactors: Mg(2+), Mn(2+)
  Evidence for the pathway: by sequence model

Pathway: IMP biosynthesis via de novo pathway (purine metabolism) in Streptococcus pneumoniae serotype 4 (strain ATCC BAA-334 / TIGR4).
